CDP-diacylglycerol biosynthesis in Xylella fastidiosa (strain M23)

Class: Phospholipid metabolism

Sub-pathway: CDP-diacylglycerol from sn-glycerol 3-phosphate
Step 1 of 3: Glycerol-3-phosphate acyltransferase, gene plsB (XfasM23_0310), UniProt B2I7N1, EC 2.3.1.15
  sn-glycerol 3-phosphate + an acyl-CoA = a 1-acyl-sn-glycero-3-phosphate + CoA [RHEA:15325]
  Location: Cell inner membrane; Peripheral membrane protein; Cytoplasmic side
  Evidence for the pathway: by sequence model
